Pathway: D-alanine biosynthesis
Organism: Staphylococcus carnosus (strain TM300)

Class: Amino-acid biosynthesis

Sub-pathway: D-alanine from L-alanine
Step 1 of 1: Alanine racemase, gene alr (Sca_1576), UniProt B9DMI9, EC 5.1.1.1
  L-alanine = D-alanine [RHEA:20249]
  Cofactors: pyridoxal 5'-phosphate
  Evidence for the pathway: by sequence model
